Fin regeneration growth regulation enabled by cacna1g Drer
Organism: Danio rerio
Type: Gene Ontology causal activity model

Activities:
1. activity of cacna1g [PMID 41321290]
   is causally upstream of or within fin regeneration [PMID 41321290]

Gene products: cacna1g